Pathway: protein lipoylation via endogenous pathway
Organism: Polaromonas naphthalenivorans (strain CJ2)

Class: Protein modification

Sub-pathway: protein N(6)-(lipoyl)lysine from octanoyl-[acyl-carrier-protein]
Step 1 of 2: Octanoyltransferase, gene lipB (Pnap_0243), UniProt A1VIU0, EC 2.3.1.181
  octanoyl-[ACP] + L-lysyl-[protein] = N(6)-octanoyl-L-lysyl-[protein] + holo-[ACP] + H(+) [RHEA:17665]
  Location: Cytoplasm
  Evidence for the pathway: by sequence model
Step 2 of 2: Lipoyl synthase, gene lipA (Pnap_0242), UniProt A1VIT9, EC 2.8.1.8
  [[Fe-S] cluster scaffold protein carrying a second [4Fe-4S](2+) cluster] + N(6)-octanoyl-L-lysyl-[protein] + 2 oxidized [2Fe-2S]-[ferredoxin] + 2 S-adenosyl-L-methionine + 4 H(+) = [[Fe-S] cluster scaffold protein] + N(6)-[(R)-dihydrolipoyl]-L-lysyl-[protein] + 4 Fe(3+) + 2 hydrogen sulfide + 2 5'-deoxyadenosine + 2 L-methionine + 2 reduced [2Fe-2S]-[ferredoxin] [RHEA:16585]
  Cofactors: [4Fe-4S] cluster
  Location: Cytoplasm
  Function: Catalyzes the radical-mediated insertion of two sulfur atoms into the C-6 and C-8 positions of the octanoyl moiety bound to the lipoyl domains of lipoate-dependent enzymes, thereby converting the octanoylated domains into lipoylated derivatives.
  Evidence for the pathway: by sequence model
